# phosphatidylinositol 4-phosphatase
KEGG ortholog K21798
Symbol: SAC2, INPP5F
EC: 3.1.3.-

[Reactions catalysed]
1-Phosphatidyl-1D-myo-inositol 4-phosphate + H2O <=> 1-Phosphatidyl-D-myo-inositol + Orthophosphate (R11680)

[Pathways]
Inositol phosphate metabolism (map00562)
Metabolic pathways (map01100)
Phosphatidylinositol signaling system (map04070)

[Genes in model organisms]
Homo sapiens (human): INPP5F
Mus musculus (house mouse): Inpp5f
Drosophila melanogaster (fruit fly): sp3
Caenorhabditis elegans (nematode): sac-2
Rattus norvegicus (rat): Inpp5f
Danio rerio (zebrafish): inpp5f

[Cross-references]
GO: 0034596

[References]
Nakatsu F et al. Sac2/INPP5F is an inositol 4-phosphatase that functions in the endocytic pathway. J Cell Biol 209:85-95 (2015) PMID:25869668
Hsu F et al. Spatiotemporal control of phosphatidylinositol 4-phosphate by Sac2 regulates endocytic recycling. J Cell Biol 209:97-110 (2015) PMID:25869669
